Candidate Homo sapiens genes, from OCR of the figure and alias matching: CAT, PDPK1, PDK1

Caption: a. PLCγ signaling pathway and b. PI3K pathway.
Paper: The RET gene encodes RET protein, which triggers intracellular signaling pathways for enteric neurogenesis, and RET mutation results in Hirschsprung's disease. Chacchu Bhattarai, et al. AIMS Neurosci. 2022;9(1):128-149. PMC8941195, F3
Pathway figure: a. PLCG signaling pathway and b. PI3K pathway
